EDAR
Organism: Homo sapiens
Protein name: Tumor necrosis factor receptor superfamily member EDAR

Ligands in cell-cell communication lists:
1. EDA (Ectodysplasin-A): listed by Baccin 2019 (via LIANA), CellCall (via LIANA), CellChatDB (via LIANA), CellChatDB v2, CellPhoneDB (via LIANA), CellTalkDB, Cellinker (via LIANA), ConnectomeDB2025, EMBRACE (via LIANA), Guide to Pharmacology (via LIANA), HPMR (via LIANA), ICELLNET (via LIANA), ICELLNET v2, LIANA consensus, LRdb, NicheNet v1, NicheNet v2, OmniPath ligrecextra, Ramilowski 2015, connectomeDB2020, iTALK; EDA signalling; secreted signaling; KEGG: hsa04060; Cytokine: TNF; secreted ligand; literature supported; stimulation; PMID 10484778, 11039935, 12084975, 11309369, 11035039, 18304980, 36765055, 17145710
2. LILRB1 (Leukocyte immunoglobulin-like receptor subfamily B member 1): listed by Cellinker (via LIANA)